# protein FAM161
KEGG ortholog K16772
Symbol: FAM161

## Diseases
* Retinitis pigmentosa (H00527)

## Functional classification
* KEGG Orthology (KO) > Brite Hierarchies > Protein families: signaling and cellular processes > Cilium and associated proteins
* Cilium and associated proteins > Primary cilia and associated proteins > Other primary cilia associated proteins

## Genes in model organisms
* Homo sapiens (human): FAM161B, FAM161A
* Mus musculus (house mouse): Fam161a
* Drosophila melanogaster (fruit fly): 3R:5253153..>5255403 CG1113
* Rattus norvegicus (rat): Fam161a
* Danio rerio (zebrafish): fam161a

## References
* Zach F et al. The retinitis pigmentosa 28 protein FAM161A is a novel ciliary protein involved in intermolecular protein interaction and microtubule association. Hum Mol Genet 21:4573-86 (2012) PMID:22791751
* Di Gioia SA et al. FAM161A, associated with retinitis pigmentosa, is a component of the cilia-basal body complex and interacts with proteins involved in ciliopathies. Hum Mol Genet 21:5174-84 (2012) PMID:22940612
